Pathway: Neutrophils: Adhesion and migration
Organism: Homo sapiens
SIGNOR pathway: SIGNOR-NeutroAM

The neutrophils extravasation process is mediated by a multistep cascade of neutrophil adhesion to, and transmigration through, the vessel wall. Under resting conditions, neutrophils make temporary, reversible contactswith the endothelium which leads to a characteristic rolling phenomenon. This steady-state rolling is primarily mediated by the interaction of endothelial P-selectins with their neutrophil glycoprotein counterreceptors. The deceleration of neutrophils (slow rolling phase) is due to the expression of E-selectins on the inflamed endothelium.

Causal relations, from stimulus to outcome:
1. ITGAM (Integrin alpha-M) up-regulates ICAM1 by binding.
  Evidence (PMID 23994464; Homo sapiens): Before leaving the vessel lumen, neutrophils crawl on the endothelium, primarily using cell surface Mac-1 integrins binding to endothelial ICAM-1.
2. SELPLG (P-selectin glycoprotein ligand 1) up-regulates SELE by binding.
  Evidence (PMID 9024699; Homo sapiens, neutrophil): PSGL-1 was shown to mediate rolling of human neutrophils on p- and e-selectin in vitro.
3. SELPLG up-regulates SELP by binding.
  Evidence (PMID 9129046; Homo sapiens, neutrophil, breast cancer cell, lung cancer cell, ovary): The major ligand for p-selectin on leukocytes is p-selectin glycoprotein ligand-1 (PSGL-1)
  Evidence (PMID 23994464; Homo sapiens, neutrophil): This steady-state rolling is primarily mediated by the interaction of endothelial P-selectins with their neutrophil glycoprotein counterreceptors, primarily PSGL-1.
4. ICAM1 (Intercellular adhesion molecule 1) up-regulates Chemotaxis (phenotype) (indirect).
  Evidence (PMID 23994464; Homo sapiens): Before leaving the vessel lumen, neutrophils crawl on the endothelium, primarily using cell surface Mac-1 integrins binding to endothelial ICAM-1. After finding the place for transmigration, neutrophils migrate to the interstitium through transcellular or paracellular routes and begin chemotaxing towards the site of infection/inflammation within the perivascular and interstitial space.
5. SELE (E-selectin) up-regulates ITGAL (indirect).
  Evidence (PMID 23994464; Homo sapiens, neutrophil): This deceleration is due to the expression of E-selectins on the inflamed endothelium which provides increased number of binding sites for PSGL-1 and also triggers an intermediate-affinity conformational state of the beta2-integrin LFA-1 on neutrophils.
6. ITGAL (Integrin alpha-L) up-regulates ICAM1 by binding.
  Evidence (PMID 23994464; Homo sapiens, neutrophil): This leads to further neutrophil-endothelial cell interactions through the binding of LFA-1 to its endothelial counterreceptor ICAM-1 during the slow rolling phase

Genes: ICAM1, ITGAL, ITGAM, SELE, SELP, SELPLG